prostaglandin B1
Homo sapiens, Comparative Toxicogenomics Database, MeSH C034467

Interactions in context:
- UGT1A1 protein results in increased glucuronidation of prostaglandin B1 (PMID 15231852)
- UGT1A10 protein results in increased glucuronidation of prostaglandin B1 (PMID 15231852)
- UGT1A9 protein results in increased glucuronidation of prostaglandin B1 (PMID 15231852)
- UGT2B7 protein results in increased glucuronidation of prostaglandin B1 (PMID 15231852)
